# ACETALDEHYDE_BIOSYNTHESIS_I

Organism: Arabidopsis thaliana
Source: PlantGSEA

acetaldehyde biosynthesis I

Genes (12):
- AT1G32780 (GroES-like zinc-binding dehydrogenase family protein)
- AT4G22110 (GroES-like zinc-binding dehydrogenase family protein)
- AT1G22430 (GroES-like zinc-binding dehydrogenase family protein)
- AT5G42250 (Zinc-binding alcohol dehydrogenase family protein)
- AT1G64710 (GroES-like zinc-binding alcohol dehydrogenase family protein)
- AT5G01320 (Thiamine pyrophosphate dependent pyruvate decarboxylase family protein)
- ADH1 (alcohol dehydrogenase 1)
- AT4G33070 (Thiamine pyrophosphate dependent pyruvate decarboxylase family protein)
- PDC3 (pyruvate decarboxylase-3)
- AT5G24760 (GroES-like zinc-binding dehydrogenase family protein)
- AT1G22440 (Zinc-binding alcohol dehydrogenase family protein)
- PDC2 (pyruvate decarboxylase-2)

Collection: other
